Pathway figure: Proposed pathway illustrating how a mitochondria-targeted drug could affect cell survival based on supply and demand of energy generated in mitochondria
Paper: Teaching the basics of repurposing mitochondria-targeted drugs: From Parkinson's disease to cancer and back to Parkinson's disease. Balaraman Kalyanaraman. Redox Biol. 2020 Sep;36:101665. PMC7426584, F11
Text mining of the figure suggests these Homo sapiens genes: PRKAG2, PRKAA1, PRKAA2, PRKAB1, PRKAB2, PRKAG1, PRKAG3

Caption: A proposed pathway illustrating how a mitochondria-targeted drug could affect cell survival based on supply and demand of energy generated in mitochondria. Induction of a mild mitochondrial stress induced by mitochondria-targeting agents inhibits energy consumption through elevation of AMPK phosphorylation and decreased ATP consumption. In neurons, cell survival is enhanced, whereas in cancer cells, proliferation is inhibited. Reprinted from Langley M, Ghosh A, Charli A et al. Mito-Apocynin Prevents Mitochondrial Dysfunction, Microglial Activation, Oxidative Damage, and Progressive Neurodegeneration in MitoPark Transgenic Mice. Antioxid Redox Signal. 2017; 27 (14):1048–1066.
